A drug group

Class:
  Antifungal
  DG01523  Triazole antifungal
  Metabolizing enzyme inhibitor
  DG01643  CYP2C9 inhibitor
  DG01933  CYP2C19 inhibitor
  DG02852  CYP3A/CYP3A4 inhibitor
  DG01522  CYP3A4 inhibitor

Name of this drug group: Fluconazole
KEGG drug group DG00371

Members:
  D00322  Fluconazole (JP19/USP/INN)  <JP/US>
  D01429  Fosfluconazole (JAN/INN)  <JP>

Comment:
  ATC code: D01AC15 J02AC01
